NDST1 (Homo sapiens): relations recorded in Comparative Toxicogenomics Database
Gene-to-gene relations here were derived automatically, often by joining two papers through a shared chemical. They need not mean that one gene acts on the other.

NDST1 has its expression controlled by TGFB1 [PMID 30165855].
NDST1 is affected by 17beta-estradiol [PMID 20823114, 23019147, 30165855, 35192832]; 2,3,7,8-tetrachlorodibenzodioxine [PMID 21570461, 22574217]; 3-methylcholanthrene [PMID 20348232]; Arsenic Trioxide [PMID 20458559]; CGP 52608 [PMID 28238834]; Delta(9)-tetrahydrocannabinol [PMID 29691375]; acrylamide [PMID 32763439]; aflatoxin B1 [PMID 27153756]; benzo[a]pyrene [PMID 27901495]; bisphenol A [PMID 25181051, 33670352, 38074096]; bisphenol F [PMID 31601247]; bucladesine [PMID 20823114]; cyclosporin A [PMID 25562108, 27989131]; dicrotophos [PMID 28302478]; folic acid [PMID 17320366]; fulvestrant [PMID 31601247]; medroxyprogesterone acetate [PMID 20823114]; methyl methanesulfonate [PMID 23649840]; methylmercury chloride [PMID 28001369]; paracetamol [PMID 21420995, 26690555, 32479839, 33387578]; sunitinib [PMID 31533062]; trichostatin A [PMID 28542535]; valproic acid [PMID 23179753, 28001369, 29154799].
NDST1 is in a complex with AHR; RORA.